A compound

Properties:
Formula: C4H5NO3
Exact mass: 115.0269
Mol weight: 115.09

Reactions:
2,5-Dihydroxypyridine + Oxygen + H2O <=> this compound + Formate (R03204)
Maleic acid + Ammonia <=> this compound + H2O (R03540, EC 3.5.1.107)
Maleimide + H2O <=> this compound (R05781, EC 3.5.2.16)
2,3,6-Trihydroxypyridine + Oxygen + H+ <=> this compound + 2 H+ + CO2 (R07949)
2,6-Dihydroxynicotinate + H2O + Oxygen <=> this compound + CO2 + Formate (R07983)
N-Formylmaleamic acid + H2O <=> this compound + Formate (R09126, EC 3.5.1.106)

Pathways:
Nicotinate and nicotinamide metabolism (map00760)
Metabolic pathways (map01100)
Microbial metabolism in diverse environments (map01120)

Modules:
Nicotinate degradation, nicotinate => fumarate (M00622)

Name of this compound: Maleamate
KEGG compound C01596
Also called: Maleamic acid

Cross-references:
CAS: 557-24-4
PubChem: 4751
NIKKAJI: J53.672E
